Reaction: 4-hydroxy-3-methoxy-5-(all-trans-heptaprenyl)benzoate + H(+) = CO2 + 2-methoxy-6-(all-trans-heptaprenyl)phenol
Mass and charge balanced.
Compounds:
- 4-hydroxy-3-methoxy-5-(all-trans-heptaprenyl)benzoate (MNXM10057; chebi:84454), C43H63O4, charge -1, SMILES COC1=C(O)C(C/C=C(\C)CC/C=C(\C)CC/C=C(\C)CC/C=C(\C)CC/C=C(\C)CC/C=C(\C)CCC=C(C)C)=CC(C(=O)[O-])=C1
- H(+) (MNXM1; mnx:PROTON), H, charge 1, SMILES [H+]
- CO2 (MNXM13; chebi:16526), CO2, charge 0, SMILES O=C=O
- 2-methoxy-6-(all-trans-heptaprenyl)phenol (MNXM8067; chebi:84521), C42H64O2, charge 0, SMILES COC1=C(O)C(C/C=C(\C)CC/C=C(\C)CC/C=C(\C)CC/C=C(\C)CC/C=C(\C)CC/C=C(\C)CCC=C(C)C)=CC=C1

The same reaction in each source database:
- MetaCyc: H+ + 3-methoxy-4-hydroxy-5-all-trans-heptaprenylbenzoate => 2-methoxy-6-(all-trans-heptaprenyl)phenol + CO2
- Rhea: 4-hydroxy-3-methoxy-5-(all-trans-heptaprenyl)benzoate + H(+) = 2-methoxy-6-(all-trans-heptaprenyl)phenol + CO2
- ModelSEED: H+ + 3-(3,7,11,15,19,23-heptamethyltetracosa-2,6,10,14,18,22-hexaenyl) -4-hydroxy-5-methoxy-benzoic acid = CO2 + 2-methoxy-6-(all-trans-heptaprenyl)phenol

Names: RXN-9288.c; 4-hydroxy-3-methoxy-5-polyprenylbenzoate decarboxylase
EC numbers: 4.1.1; 4.1.1.-; 4.1.1.130 (4-hydroxy-3-methoxy-5-polyprenylbenzoate decarboxylase)
Source identifiers: MetaCyc RXN-9288, Rhea 81263, ModelSEED rxn25483
MetaNetX MNXR122749
